MNXR113664: geraniol:NAD+ oxidoreductase

Reaction: NADH (MNXM10) + (2E)-geranial (MNXM1368412) + H(+) (MNXM1) = (2E)-geraniol (MNXM740315) + NAD(+) (MNXM8)
Mass and charge balanced.
Compounds:
- NADH (MNXM10; chebi:57945), C21H27N7O14P2, charge -2, SMILES NC(=O)C1=CN([C@@H]2O[C@H](COP(=O)([O-])OP(=O)([O-])OC[C@H]3O[C@@H](N4C=NC5=C4N=CN=C5N)[C@H](O)[C@@H]3O)[C@@H](O)[C@H]2O)C=CC1
- (2E)-geranial (MNXM1368412; chebi:16980), C10H16O, charge 0, SMILES CC(C)=CCC/C(C)=C/C=O
- H(+) (MNXM1; mnx:PROTON), H, charge 1, SMILES [H+]
- (2E)-geraniol (MNXM740315; chebi:17447), C10H18O, charge 0, SMILES CC(C)=CCC/C(C)=C/CO
- NAD(+) (MNXM8; chebi:57540), C21H26N7O14P2, charge -1, SMILES NC(=O)C1=CC=C[N+]([C@@H]2O[C@H](COP(=O)([O-])OP(=O)([O-])OC[C@H]3O[C@@H](N4C=NC5=C4N=CN=C5N)[C@H](O)[C@@H]3O)[C@@H](O)[C@H]2O)=C1
EC numbers: 1.1.1.1 (alcohol dehydrogenase); 1.1.1.347 (geraniol dehydrogenase (NAD(+)))

The same reaction in each source database:
- KEGG R10308 (geraniol:NAD+ oxidoreductase): Geraniol + NAD+ <=> Geranial + NADH + H+
- MetaCyc RXN-11968: geraniol + NAD+ <=> geranial + NADH + H+
- Rhea 34347: (2E)-geraniol + NAD(+) = (2E)-geranial + NADH + H(+)
- SABIO-RK 13273: NAD+ + Geraniol = NADH + H+ + Geranial
- ModelSEED rxn19092 (geraniol dehydrogenase; RXN-11968.c; geraniol:NAD+ oxidoreductase): NAD + Geraniol = NADH + H+ + Geranial
